MNXR114600: reaction in the MetaNetX namespace

Reaction: Antibiotic JI-20A (MNXM42250) = gentamicin C1a (MNXM736476)
Not balanced or not checked.
Compounds:
- Antibiotic JI-20A (MNXM42250; chebi:81281), C19H39N5O9, charge 0, SMILES CN[C@@H]1[C@@H](O)[C@@H](O[C@@H]2[C@@H](O)[C@H](O[C@H]3O[C@H](CN)[C@@H](O)[C@H](O)[C@H]3N)[C@@H](N)C[C@H]2N)OC[C@]1(C)O
- gentamicin C1a (MNXM736476; chebi:58530), C19H44N5O7, charge 5, SMILES C[NH2+][C@@H]1[C@@H](O)[C@@H](O[C@@H]2[C@@H](O)[C@H](O[C@H]3O[C@H](C[NH3+])CC[C@H]3[NH3+])[C@@H]([NH3+])C[C@H]2[NH3+])OC[C@]1(C)O

The same reaction in each source database:
- KEGG R11302: Antibiotic JI-20A <=> Gentamicin C1a
